Ralbp1: innate immunity interactions
Curated in InnateDB. Organism: Mus musculus.

Complex of 3 interactors (physical association). anti tag coimmunoprecipitation, kidney cell line, PMID 15590671